Regulated operon: mdr
Species: Bacillus subtilis 168
Database: DBTBS 4.1

Genes
Genes Synonyms Direction Genome position Function COG ID
mdr bmr3 - 332441..333979 COG2814G

Operon evidence: Northern blotting (1.6 kb transcript)
Reference: Ohki R & Murata M (1997), BSORF, Genbank D50098

Promoters

No Data

Terminator

Terminator sequence Absolute position Position from stop codon Free energy [kcal/mol] Downstream of
AAAAAGCAGTACATGCTGGGCATGTACTGCTTTTTTCTATTACAC
     >>>>>>>>>>>   <<<<<<<<<<<
332406..332430
11..35
-19.6
mdr
